Reaction: NAD+ + 1,6-Dihydroxy-cis-2,4-cyclohexadiene-1-carboxylic acid <-> NADH + H+ + CO2 + Catechol (SABIO-RK)
Pathways: Benzoate degradation; Degradation of aromatic compounds; Metabolic pathways; Microbial metabolism in diverse environments
KEGG Reaction: R00813